GTP + L-Fucose 1-phosphate = GDP-L-fucose + Pyrophosphate ( Fructose and Mannose metabolism )

Organism: Homo sapiens
Source: INOH (Pathway Commons 12) MI0024735

Steps:

Step 1: Phosphorylation
Equation: L-Fucose 1-phosphate + GDP <=> Pyrophosphate + GDP-L-fucose
Compartment: cell
Enzyme or catalyst: FPGT
Follows, from another pathway: NADP+ + GDP-L-fucose = NADPH + GDP-4-dehydro-6-deoxy-D-mannose ( Fructose and Mannose metabolism )

Participating genes (1): FPGT